Levocabastine hydrochloride (JAN/USP)
KEGG drug D01717
Also called: Livostin (TN)

Properties
Formula: C26H29FN2O2. HCl
Exact mass: 456.1980
Mol weight: 456.98

Efficacy
Antiallergic, H1 receptor antagonist

Targets
HRH1

Pathways of the targets
Calcium signaling pathway (hsa04020)
Neuroactive ligand-receptor interaction (hsa04080)

Interactions
Drug interaction

Class
Anti-allergic agent
DG01557  Histamine receptor antagonist
DG01482  Histamine receptor H1 antagonist

Classification
Anatomical Therapeutic Chemical (ATC) classification > R RESPIRATORY SYSTEM > R01 NASAL PREPARATIONS > R01A DECONGESTANTS AND OTHER NASAL PREPARATIONS FOR TOPICAL USE > R01AC Antiallergic agents, excl. corticosteroids > R01AC02 Levocabastine
Anatomical Therapeutic Chemical (ATC) classification > S SENSORY ORGANS > S01 OPHTHALMOLOGICALS > S01G DECONGESTANTS AND ANTIALLERGICS > S01GX Other antiallergics > S01GX02 Levocabastine
Therapeutic category of drugs in Japan > 1  Agents affecting nervous system and sensory organs > 13  Agents affecting sensory organs > 131  Ophthalmic agents > 1319  Others
Therapeutic category of drugs in Japan > 1  Agents affecting nervous system and sensory organs > 13  Agents affecting sensory organs > 132  Otic and nasal agents > 1329  Others
Drug groups > Anti-allergic agent > DG01557  Histamine receptor antagonist > DG01482  Histamine receptor H1 antagonist > DG01035  Levocabastine
Drug classes > Anti-allergic agent > DG01482  Histamine receptor H1 antagonist
Target-based classification of drugs > G Protein-coupled receptors > Rhodopsin family > Histamine > HRH1
New drug approvals in Japan [br08318.html] > Drugs with new active ingredients

Comment
Therapeutic category: 1319 1329
ATC code: R01AC02 S01GX02
Chemical structure group: DG01035
Product (DG01035): D01717<JP>

Cross-references
CAS: 79547-78-7
PubChem: 7848780
LigandBox: D01717
NIKKAJI: J1.640.239G
